S-adenosyl-L-methionine biosynthesis in Burkholderia orbicola (strain AU 1054)

Class: Amino-acid biosynthesis

Sub-pathway: S-adenosyl-L-methionine from L-methionine
Step 1 of 1: S-adenosylmethionine synthase, gene metK (Bcen_2467), UniProt Q1BSN9, EC 2.5.1.6
  L-methionine + ATP + H2O = S-adenosyl-L-methionine + phosphate + diphosphate [RHEA:21080]
  Cofactors: Mg(2+), K(+)
  Location: Cytoplasm
  Evidence for the pathway: by sequence model
